Organism: Homo sapiens
Source: miRTarBase
Content: experimentally tested microRNA to target interactions; genes are those of the organism named

Weak evidence from HITS-CLIP, PMID 19536157 (1):
STON2

Weak evidence from HITS-CLIP, PMID 23313552 (3):
- ITPRIPL2 (ITPRIP like 2)
- GPRC5A (G protein-coupled receptor class C group 5 member A)
- TMED4 (transmembrane p24 trafficking protein 4)

Weak evidence from HITS-CLIP, PMID 23824327 (8):
BNC2, CD40LG, PCNP, RNF152, S1PR3, SCUBE3, SLC6A6, VIPR1

Weak evidence from HITS-CLIP, PMID 27418678 (5):
GRM3, CKAP2L, SYAP1, VSNL1, SLC33A1

Weak evidence from PAR-CLIP, PMID 20371350 (5):
ATP8B4, GDNF, GRPEL2, MAP1B, ZNF749

Weak evidence from PAR-CLIP, PMID 21572407 (7):
- FAM53C (family with sequence similarity 53 member C)
- HIF1A (hypoxia inducible factor 1 subunit alpha)
- KIAA1143 (KIAA1143)
- PURB (purine rich element binding protein B)
- TRPM7 (transient receptor potential cation channel subfamily M member 7)
- WNK3 (WNK lysine deficient protein kinase 3)
- ZNF611 (zinc finger protein 611)

Weak evidence from PAR-CLIP, PMID 22012620 (8):
FKBP15, TLK2, KY, ZNF772, RBM43, MLEC, KLRD1, STYK1

Weak evidence from PAR-CLIP, PMID 22100165 (3):
- CIT (citron rho-interacting serine/threonine kinase)
- POP4 (POP4 ribonuclease P/MRP subunit)
- RYBP (RING1 and YY1 binding protein)

Weak evidence from PAR-CLIP, PMID 22291592 (5):
- TBC1D19 (TBC1 domain family member 19)
- FLG2 (filaggrin 2)
- ZNF736 (zinc finger protein 736)
- SH3BP5 (SH3 domain binding protein 5)
- ZBED3 (zinc finger BED-type containing 3)

Weak evidence from PAR-CLIP, PMID 23446348 (9):
ARID2, C1orf50, ERCC4, FRK, H3C2, INTU, KRTAP5-6, NUCKS1, SFT2D2

Weak evidence from PAR-CLIP, PMID 23592263 (10):
- GABARAP (GABA type A receptor-associated protein)
- IFNLR1 (interferon lambda receptor 1)
- KLHL38 (kelch like family member 38)
- POTED (POTE ankyrin domain family member D)
- SEPTIN8 (septin 8)
- SLC2A14 (solute carrier family 2 member 14)
- UHMK1 (U2AF homology motif kinase 1)
- USP36 (ubiquitin specific peptidase 36)
- ZFX (zinc finger protein X-linked)
- ZNF845 (zinc finger protein 845)

Weak evidence from PAR-CLIP, PMID 24398324 (3):
RANBP10, TSKU, ZC3H11A

Weak evidence from PAR-CLIP, PMID 26701625 (6):
FXR1, LINC01556, MEF2D, MIER2, MKNK2, YARS1

Weak evidence from PAR-CLIP, PMID 27292025 (9):
GDE1 GINS2 MRPS21 NPY4R NUCB1 PDCL QSOX1 SESN1 ZNF440

microRNA: hsa-miR-4499
